Photocatalytic detoxification pathway of the organophosphate profenofos on Ag-modified TiO2
Titanium Dioxide in Biomedical and Environmental Nanotechnology: From Photocatalytic Detoxification to Targeted Therapeutics. Avraham Dayan, et al. Molecules. 2026 Apr;31(7). PMC13074342, F2

Photocatalytic detoxification pathway of the organophosphate profenofos on Ag-modified TiO2. Schematic representation of adsorption and reduction of Ag+ on TiO2, followed by UV and visible light activation, leading to bond cleavage in profenofos. The process yields bromo-chlorophenol, classified as non-toxic, and propyl mercaptan, which undergoes dimerization to dipropyl disulfide, demonstrating conversion of a toxic pesticide into less harmful products. Bromo-chlorophenol is considered less toxic than profenofos due to the absence of organophosphate functional groups responsible for acute toxicity. Reprinted with permission from the Journal of Physical Chemistry A
